Organism: Homo sapiens

Ligands in cell-cell communication lists:
1. KLRK1 (NKG2-D type II integral membrane protein): listed by Cellinker (via LIANA); most lists have ligand and receptor the other way round

Receptor: RAET1G
Protein name: UL-16 binding protein 5